A compound

Properties
- Formula: C15H13ClFN5O5S
- Exact mass: 429.0310
- Mol weight: 429.81

Classification
- Pesticides > Pesticides > Herbicides > Anilide herbicides

This compound is Cloransulam-methyl.
KEGG compound C10907

Cross-references
- CAS: 147150-35-4
- PubChem: 13090
- NIKKAJI: J719.378E
